Organism: Escherichia coli K-12 MG1655
General function: transmembrane transport
Specific function: Part of the tripartite efflux system EmrYK-TolC, which confers resistance to various drugs.

Gene Ontology
Function: cellular response to DNA damage stimulus; integral component of membrane; plasma membrane; response to antibiotic; transmembrane transport

Protein: Probable multidrug resistance protein EmrY (emrY, b2367, UniProt P52600)